Pathway: malonyl-CoA biosynthesis
Organism: Caulobacter vibrioides (strain NA1000 / CB15N) (Caulobacter crescentus)

Class: Lipid metabolism

Sub-pathway: malonyl-CoA from acetyl-CoA
Step 1 of 1: Acetyl-coenzyme A carboxylase carboxyl transferase subunit alpha, gene accA (CCNA_03090), UniProt B8H2N7, EC 2.1.3.15
  N(6)-carboxybiotinyl-L-lysyl-[protein] + acetyl-CoA = N(6)-biotinyl-L-lysyl-[protein] + malonyl-CoA [RHEA:54728]
  Location: Cytoplasm
  Function: Component of the acetyl coenzyme A carboxylase (ACC) complex. First, biotin carboxylase catalyzes the carboxylation of biotin on its carrier protein (BCCP) and then the CO(2) group is transferred by the carboxyltransferase to acetyl-CoA to form malonyl-CoA.
  Evidence for the pathway: by sequence model
Step 1 of 1: Acetyl-coenzyme A carboxylase carboxyl transferase subunit beta, gene accD (CCNA_03656), UniProt B8H660, EC 2.1.3.15
  N(6)-carboxybiotinyl-L-lysyl-[protein] + acetyl-CoA = N(6)-biotinyl-L-lysyl-[protein] + malonyl-CoA [RHEA:54728]
  Location: Cytoplasm
  Function: Component of the acetyl coenzyme A carboxylase (ACC) complex. Biotin carboxylase (BC) catalyzes the carboxylation of biotin on its carrier protein (BCCP) and then the CO(2) group is transferred by the transcarboxylase to acetyl-CoA to form malonyl-CoA.
  Evidence for the pathway: by sequence model
